Receptor: PCDHB6
Organism: Homo sapiens
Protein name: Protocadherin beta-6

Ligands in cell-cell communication lists:
PCDHB6 (Protocadherin beta-6): listed by CellChatDB v2, ConnectomeDB2025; PCDH signalling; cell-cell contact; inferred from the human pair; PMID 35253643, 32694982, 25171406